EC 1.3.1.113: (4-alkanoyl-5-oxo-2,5-dihydrofuran-3-yl)methyl phosphate reductase

Reaction catalysed:
- a [(3S,4R)-4-alkanoyl-5-oxooxolan-3-yl]methyl phosphate + NADP(+) = a (4-alkanoyl-5-oxo-2,5-dihydrofuran-3-yl)methyl phosphate + NADPH + H(+)
Comments:
- The enzyme, characterized from the bacteria Streptomyces griseus and Streptomyces coelicolor, is involved in the biosynthesis of gamma-butyrolactone autoregulators that control secondary metabolism and morphological development in Streptomyces bacteria.
Class: Oxidoreductases (EC 1.-.-.-) > Acting on the CH-CH group of donors (EC 1.3.-.-) > With NAD(+) or NADP(+) as acceptor (EC 1.3.1.-)
Rhea reactions: [(3S,4R)-4-(6-methylheptanoyl)-5-oxooxolan-3-yl]methyl phosphate + NADP(+) = [4-(6-methylheptanoyl)-5-oxo-2H-furan-3-yl]methyl phosphate + NADPH + H(+) (RHEA:55144); a [(3S,4R)-4-alkanoyl-5-oxooxolan-3-yl]methyl phosphate + NADP(+) = a (4-alkanoyl-5-oxo-2,5-dihydrofuran-3-yl)methyl phosphate + NADPH + H(+) (RHEA:55148)

Swiss-Prot proteins (1 in 1 organisms):
- Streptomyces griseus subsp. griseus (strain JCM 4626 / CBS 651.72 / NBRC 13350 / KCC S-0626 / ISP 5235): bprA (B1VN94)
